Caption: The biosynthetic pathway of paclitaxel
Paper: Progress in research on paclitaxel and tumor immunotherapy. Linyan Zhu, et al. Cell Mol Biol Lett. 2019;24:40. PMC6567594, F2
Pathway figure: The biosynthetic pathway of paclitaxel
